Platforms for complement activation
Complement System Part I – Molecular Mechanisms of Activation and Regulation. Nicolas S. Merle, et al. Front Immunol. 2015;6:262. PMC4451739, F5

Platforms for complement activation. (A) Properdin is released from activated neutrophils and is bound to the cell membrane where it recruits C3b to form the alternative pathway C3 convertases. C5a then activates additionally neutrophils and they secrete more properdin. This installs a vicious cycle of neutrophil and complement activation. (B) Properdin released from neutrophils or in the plasma binds to activated platelets promoting C3(H2O) recruitment and complement activation. (C) Stimulation of endothelial cells with C3a, heme, or other agonists induces expression of P-selectin. P-selectin contains CCP domains and binds C3b, promoting formation of C3 convertases that generate more C3a to stimulate cells.

Candidate Homo sapiens genes, from OCR of the figure and alias matching: C3, ERVK-3, CFP, C5, C5AR1, EGF, ERVK-2, SELE, SELL, SELP
